Pathway: tetrahydrofolate interconversion
Organism: Francisella tularensis subsp. holarctica (strain LVS)

Class: One-carbon metabolism

Member: Bifunctional protein FolD, gene folD (FTL_0394), UniProt Q2A535, EC 1.5.1.5, 3.5.4.9
  (6R)-5,10-methylene-5,6,7,8-tetrahydrofolate + NADP(+) = (6R)-5,10-methenyltetrahydrofolate + NADPH [RHEA:22812]
  (6R)-5,10-methenyltetrahydrofolate + H2O = (6R)-10-formyltetrahydrofolate + H(+) [RHEA:23700]
  Function: Catalyzes the oxidation of 5,10-methylenetetrahydrofolate to 5,10-methenyltetrahydrofolate and then the hydrolysis of 5,10-methenyltetrahydrofolate to 10-formyltetrahydrofolate.
  Evidence for the pathway: by sequence model
Member: Serine hydroxymethyltransferase, gene glyA (FTL_0703), UniProt Q2A498, EC 2.1.2.1
  (6R)-5,10-methylene-5,6,7,8-tetrahydrofolate + glycine + H2O = (6S)-5,6,7,8-tetrahydrofolate + L-serine [RHEA:15481]
  Cofactors: pyridoxal 5'-phosphate
  Location: Cytoplasm
  Function: Catalyzes the reversible interconversion of serine and glycine with tetrahydrofolate (THF) serving as the one-carbon carrier. This reaction serves as the major source of one-carbon groups required for the biosynthesis of purines, thymidylate, methionine, and other important biomolecules. Also exhibits THF-independent aldolase activity toward beta-hydroxyamino acids, producing glycine and aldehydes, via a retro-aldol mechanism.
  Evidence for the pathway: by sequence model
